zwittermicin A biosynthesis (MetaCyc pathway)

13 reactions in ModelSEED biochemistry, ordered through shared intermediates.

1. H2O + 1,3-Bisphospho-D-glycerate + ACP <=> 2 Phosphate
  unnamed reaction, rxn43319
2. ATP + L-Serine <=> ADP + H+ + phosphoserine
  unnamed reaction, rxn43399; EC 2.7.1.bm; dG'0 -3.7 +/- 0.1 kcal/mol (eQuilibrator)
3. L-Glutamate + phosphoserine => Phosphate + H+ + N-[(2S)-2-amino-2-carboxyethyl]-L-glutamate
  unnamed reaction, rxn46252; EC 2.5.1.140
4. H2O + NAD + N-[(2S)-2-amino-2-carboxyethyl]-L-glutamate <=> NADH + 2-Oxoglutarate + H+ + L-2,3-Diaminopropionate
  unnamed reaction, rxn42356; EC 1.5.1.51
5. Carbamoylphosphate + L-2,3-Diaminopropionate <=> Phosphate + Albizziin
  unnamed reaction, rxn43583
6. 8 NADPH + O2 + L-Alanine + L-Serine + 12 H+ + Malonyl-CoA + L-Asparagine + Albizziin + Fatty-Acids + Polyketide-ACP-Proteins + Hydroxymalonyl-ACP + Aminomalonyl-PCP <=> 9 H2O + 8 NADP + CoA + 2 CO2 + 2 ACP + proto-zwittermicin A-L-alaninyl-[PKS]
  unnamed reaction, rxn45823
7. NADPH + O2 + L-Methionine + L-Leucine + proto-zwittermicin A-L-alaninyl-[PKS] <=> 2 H2O + NADP + Polyketide-ACP-Proteins + proto-zwittermicin A + pyruvoyl-L-leucyl-L-methionine
  unnamed reaction, rxn47275
8. H2O + proto-zwittermicin A <=> Zwittermicin A + CPD-18252
  unnamed reaction, rxn40739
9. NAD + D-Glyceryl-ACP <=> NADH + H+ + 2-hydroxy-3-oxopropanoyl-ACP
  unnamed reaction, rxn45307
10. H2O + FAD + 2-hydroxy-3-oxopropanoyl-ACP <=> H+ + FADH2 + Hydroxymalonyl-ACP
  unnamed reaction, rxn41821; EC 1.2.98.-
11. ATP + L-Serine + ACP <=> PPi + AMP + Seryl-Seryl-Carrier-Proteins
  unnamed reaction, rxn48285
12. NAD + Seryl-Seryl-Carrier-Proteins <=> NADH + 2 H+ + 2-aminomalonyl-semialdehyde-PCP
  unnamed reaction, rxn44096
13. H2O + FAD + 2-aminomalonyl-semialdehyde-PCP <=> FADH2 + Aminomalonyl-PCP
  unnamed reaction, rxn42195

Classes: Antibiotic Biosynthesis; Secondary Metabolite Biosynthesis